Increase, Cytotoxicity (tubular epithelial cells) leads to Increase, Regenerative cell proliferation (tubular epithelial cells)
Key event relationship 784, AOP-Wiki
Upstream event: Increase, Cytotoxicity (tubular epithelial cells)
Downstream event: Increase, Regenerative cell proliferation (tubular epithelial cells)

Part of:
- Cytotoxicity leading to renal tubular adenomas and carcinomas (in male rat) (AOP 116)